Receptor: GPRC5D
Organism: Homo sapiens
Protein name: G protein-coupled receptor family C group 5 member D

Ligands in cell-cell communication lists:
1. CCL4 (C-C motif chemokine 4): listed by CellPhoneDB (via LIANA), LIANA consensus